Relations of Homo sapiens ME2 in HumanCyc, through Pathway Commons
The pairs below are inferred automatically from reactions and complexes. Any citations are for those, not for the pair itself.

ME2 catalyses a step that follows the step catalysed by CLYBL [PMID 24334609]; FH [PMID 409634, 1993674, 7757881, 8200987, 12121650, 12962632 and 10 more]; MDH1 [PMID 6625603]; MDH2 [PMID 1993674, 9933076, 15565635, 20167786].
ME2 catalyses a step that precedes the step catalysed by AGXT [PMID 6783036]; AGXT2 [PMID 1993674, 7757881, 12121650, 12962632, 14596586, 20018850 and 3 more]; GPT [PMID 1931970]; GPT2 [PMID 11863375]; LDHA [PMID 1993674, 9927705, 11276087, 15987839]; LDHAL6A; LDHAL6B [PMID 1993674, 7757881, 12121650, 12962632, 14596586, 15870898 and 4 more]; LDHB [PMID 11276087]; LDHC [PMID 11276087]; TYW1; VDAC1 [PMID 23233904]; VDAC2; VDAC3.
ME2 controls consumption of (S)-malate(2-) [PMID 1993674, 7757881, 12121650, 12962632, 14596586, 23284632 and 2 more].
ME2 controls production of pyruvate [PMID 1993674, 7757881, 12121650, 12962632, 14596586, 23284632 and 2 more].